Reaction: NADH (MNXM10) + H(+) (MNXM1) + hexacosanal (MNXM56322) = hexacosan-1-ol (MNXM56321) + NAD(+) (MNXM8)
Mass and charge balanced.
Compounds:
- NADH (MNXM10; chebi:57945), C21H27N7O14P2, charge -2, SMILES NC(=O)C1=CN([C@@H]2O[C@H](COP(=O)([O-])OP(=O)([O-])OC[C@H]3O[C@@H](N4C=NC5=C4N=CN=C5N)[C@H](O)[C@@H]3O)[C@@H](O)[C@H]2O)C=CC1
- H(+) (MNXM1; mnx:PROTON), H, charge 1, SMILES [H+]
- hexacosanal (MNXM56322; chebi:78439), C26H52O, charge 0, SMILES CCCCCCCCCCCCCCCCCCCCCCCCCC=O
- hexacosan-1-ol (MNXM56321; chebi:28415), C26H54O, charge 0, SMILES CCCCCCCCCCCCCCCCCCCCCCCCCCO
- NAD(+) (MNXM8; chebi:57540), C21H26N7O14P2, charge -1, SMILES NC(=O)C1=CC=C[N+]([C@@H]2O[C@H](COP(=O)([O-])OP(=O)([O-])OC[C@H]3O[C@@H](N4C=NC5=C4N=CN=C5N)[C@H](O)[C@@H]3O)[C@@H](O)[C@H]2O)=C1

The same reaction in each source database:
- ModelSEED: NAD + 1-Hexacosanol = NADH + H+ + hexacosanal

Names: alcohol dehydrogenase [NAD(P)+]; ALCOHOL-DEHYDROGENASE-NADP+-RXN.c.metaexp.CPD-7871_CPD-7883_NAD_NADH; alcohol dehydrogenase [NAD(P)]; alcohol:NAD(P)+ oxidoreductase; aldehyde reductase (NADPH/NADH); retinal reductase; alcohol dehydrogenase [NAD(P)(+)]
EC numbers: 1.1.1.71 (alcohol dehydrogenase [NAD(P)(+)])
Source identifiers: ModelSEED rxn36118
MetaNetX MNXR181447
